EC 6.1.1.14: glycine-tRNA ligase (BRENDA) (part 2 of 3)
Reaction: ATP + glycine + tRNAGly = AMP + diphosphate + glycyl-tRNAGly

Ki:
- 0.0008 mM for adenylylmethylenediphosphate; Bombyx mori [Dignam 2003]
- 0.02 mM for 5'-adenylylimidodiphosphate; Bombyx mori [Dignam 2003]
- 0.06 mM for alpha,beta-methyleneadenosine 5'-diphosphate; Bombyx mori [Dignam 2003]
- 0.08 mM for AMP; Bombyx mori [Dignam 2003]

KM:
- Km-values for mutant tRNAs; Thermus thermophilus, Escherichia coli, Saccharomyces cerevisiae [Nameki 1997]
- dissociation constants for complexes of wild-type or mutant enzyme with tRNA and mRNA; Saccharomyces cerevisiae [Johanson 2003]
- kinetics for tRNAGly substrates of diverse prokaryotic and eukaryotic origins; Thermus thermophilus [Mazauric 1998]
- one enzyme form gives a sigmoidal response and a Hill coefficient of 2.2, while the other shows Michaelis-Menten kinetics; Escherichia coli [Francis 1976]
- overview; Salmonella enterica subsp. enterica serovar Typhimurium, Staphylococcus aureus, Escherichia coli, Rattus norvegicus, Saccharomyces cerevisiae, Bombyx mori [Freist 1996]
- thermodynamic parameters of substrate and inhibitor binding; Bombyx mori [Dignam 2003]
- 0.000088 mM for tRNAGly; Saccharomyces cerevisiae [Kern 1981]
- 0.0002 mM for tRNAGly (glycyl-tRNA formation); Escherichia coli [Ostrem 1974]
- 0.00023 mM for tRNAGly (native substrate from E. coli); Thermus thermophilus [Nameki 1997]
- 0.00028 mM for tRNAGly (native substrate from yeast); Thermus thermophilus [Nameki 1997]
- 0.00028 mM for tRNAGly (wild type isoform GlyRS1, in 50 mM HEPES (pH 7.5), 50 mM KCl, 15 mM MgCl2, 5 mM dithiothreitol, at 25°C); Saccharomyces cerevisiae [Wu 2013]
- 0.00035 mM for Gly (wild-type enzyme); Bombyx mori [Wu 1995]
- 0.00055 mM for Gly (N55-truncation mutant); Bombyx mori [Wu 1995]
- 0.00068 mM for tRNAGly (native substrate from E. coli); Escherichia coli [Nameki 1997]
- 0.00073 mM for tRNAGly (wild type isoform GlyRS2, in 50 mM HEPES (pH 7.5), 50 mM KCl, 15 mM MgCl2, 5 mM dithiothreitol, at 25°C); Saccharomyces cerevisiae [Wu 2013]
- 0.00096 mM for tRNAGly(G1*C72-G1*U72) (acceptor stem mutant substrate); Escherichia coli [Nameki 1997]
- 0.001 mM for tRNAGly (Gly, , ATP-diphosphate exchange); Staphylococcus aureus [Niyomporn 1968]
- 0.001 mM for tRNAGly (N55-truncation mutant enzyme); Bombyx mori [Wu 1995]
- 0.001 mM for tRNAGly (tRNA2Gly, , aminoacylation); Bombyx mori [Kawakami 1985]
- 0.0012 mM for tRNAGly (wild-type enzyme); Bombyx mori [Wu 1995]
- 0.00137 mM for tRNAGly (wild type isoform GlyRS1 without insertion peptide, in 50 mM HEPES (pH 7.5), 50 mM KCl, 15 mM MgCl2, 5 mM dithiothreitol, at 25°C); Saccharomyces cerevisiae [Wu 2013]
- 0.0018 mM for tRNAGly(C2*G71-C2*A71) (acceptor stem mutant substrate); Escherichia coli [Nameki 1997]
- 0.0021 mM for tRNAGly (native substrate from yeast); Escherichia coli [Nameki 1997]
- 0.0025 mM for tRNAGly (substrate from liver); Bombyx mori [Dignam 1984]
- 0.0026 mM for tRNA1Gly (aminoacylation); Bombyx mori [Kawakami 1985]
- 0.0031 mM for tRNAGly(U73-A73) (mutant substrate); Escherichia coli [Nameki 1997]
- 0.0033 mM for tRNAGly (substrate from Bombyx mori); Bombyx mori [Dignam 1984]
- 0.0045 mM for tRNAGly(G1*C72-A1*U72) (acceptor stem mutant substrate); Escherichia coli [Nameki 1997]
- 0.0046 mM for tRNAGly(U73-C73) (mutant substrate); Escherichia coli [Nameki 1997]
- 0.0059 mM for tRNAGly(U73-G73) (mutant substrate); Escherichia coli [Nameki 1997]
- 0.0091 mM for tRNAGly(C2*71-G2*C71) (acceptor stem mutant substrate); Escherichia coli [Nameki 1997]
- 0.013 mM for ATP; Bombyx mori [Dignam 2003]
- 0.013 mM for ATP (wild-type enzyme); Bombyx mori [Wu 1995]
- 0.014 mM for ATP (ATP, , ATP-diphosphate exchange, without tRNA); Escherichia coli [Ostrem 1974]
- 0.014 mM for ATP (N55-truncation mutant enzyme); Bombyx mori [Wu 1995]
- 0.021 mM for ATP; Saccharomyces cerevisiae [Kern 1981]
- 0.03 mM for Gly (ATP-diphosphate exchange, without tRNA); Escherichia coli [Ostrem 1974]
- 0.04 mM for ATP (ATP-diphosphate exchange in presence of tRNA); Escherichia coli [Ostrem 1974]
- 0.042 mM for ATP (glycyl-tRNA formation); Escherichia coli [Ostrem 1974]
- 0.13 mM for glycine (wild type isoform GlyRS1(KMM1), in 50 mM HEPES (pH 7.5), 50 mM KCl, 15 mM MgCl2, 5 mM dithiothreitol, at 25°C); Saccharomyces cerevisiae [Wu 2013]
- 0.135 mM for glycine (wild type isoform GlyRS1, in 50 mM HEPES (pH 7.5), 50 mM KCl, 15 mM MgCl2, 5 mM dithiothreitol, at 25°C); Saccharomyces cerevisiae [Wu 2013]
- 0.14 mM for Gly (ATP-diphosphate exchange in presence of tRNA); Escherichia coli [Ostrem 1974]
- 0.14 mM for glycine (wild type isoform GlyRS1 without K motif, in 50 mM HEPES (pH 7.5), 50 mM KCl, 15 mM MgCl2, 5 mM dithiothreitol, at 25°C); Saccharomyces cerevisiae [Wu 2013]
- 0.145 mM for glycine (wild type isoform GlyRS1 without insertion peptide, in 50 mM HEPES (pH 7.5), 50 mM KCl, 15 mM MgCl2, 5 mM dithiothreitol, at 25°C); Saccharomyces cerevisiae [Wu 2013]
- 0.145 mM for glycine (wild type isoform GlyRS2, in 50 mM HEPES (pH 7.5), 50 mM KCl, 15 mM MgCl2, 5 mM dithiothreitol, at 25°C); Saccharomyces cerevisiae [Wu 2013]
- 0.16 mM for Gly (glycyl-tRNA formation); Escherichia coli [Ostrem 1974]
- 0.18 mM for Gly; Bombyx mori [Dignam 1984]
- 0.19 mM for ATP (ATP-diphosphate exchange); Staphylococcus aureus [Niyomporn 1968]
- 0.22 mM for ATP (glycyl-tRNA synthesis); Staphylococcus aureus [Niyomporn 1968]
- 0.25 mM for Gly; Saccharomyces cerevisiae [Kern 1981]
- 0.37 mM for ATP; Bombyx mori [Dignam 1984]
- 0.67 mM for Gly (glycyl-tRNA synthesis); Staphylococcus aureus [Niyomporn 1968]

kcat:
- kcat for tRNAGly substrates of diverse prokaryotic and eukaryotic origins; Thermus thermophilus [Mazauric 1998]
- 0.19 s-1 for tRNAGly (wild type isoform GlyRS1 without insertion peptide, in 50 mM HEPES (pH 7.5), 50 mM KCl, 15 mM MgCl2, 5 mM dithiothreitol, at 25°C); Saccharomyces cerevisiae [Wu 2013]
- 0.33 s-1 for tRNAGly (wild type isoform GlyRS1, in 50 mM HEPES (pH 7.5), 50 mM KCl, 15 mM MgCl2, 5 mM dithiothreitol, at 25°C); Saccharomyces cerevisiae [Wu 2013]
- 0.73 s-1 for tRNAGly (wild type isoform GlyRS2, in 50 mM HEPES (pH 7.5), 50 mM KCl, 15 mM MgCl2, 5 mM dithiothreitol, at 25°C); Saccharomyces cerevisiae [Wu 2013]
- 15.9 s-1 for tRNA1Gly (aminoacylation); Bombyx mori [Kawakami 1985]
- 8.1 s-1 for tRNA2Gly (aminoacylation); Bombyx mori [Kawakami 1985]

kcat/KM:
- 1230 mM-1 s-1 for tRNAGly (wild type isoform GlyRS1, in 50 mM HEPES (pH 7.5), 50 mM KCl, 15 mM MgCl2, 5 mM dithiothreitol, at 25°C); Saccharomyces cerevisiae [Wu 2013]
- 140 mM-1 s-1 for tRNAGly (wild type isoform GlyRS1 without insertion peptide, in 50 mM HEPES (pH 7.5), 50 mM KCl, 15 mM MgCl2, 5 mM dithiothreitol, at 25°C); Saccharomyces cerevisiae [Wu 2013]
- 220 mM-1 s-1 for tRNAGly (wild type isoform GlyRS2, in 50 mM HEPES (pH 7.5), 50 mM KCl, 15 mM MgCl2, 5 mM dithiothreitol, at 25°C); Saccharomyces cerevisiae [Wu 2013]

Specific activity:
- 0.0074 µmol/min/mg (tetrameric enzyme form); Saccharomyces cerevisiae [Kern 1981]
- 0.124 µmol/min/mg (purified recombinant enzyme); Thermus thermophilus [Mazauric 1998]
- 0.47 µmol/min/mg; Staphylococcus aureus [Niyomporn 1968]
- 0.55 µmol/min/mg (dimeric enzyme form); Saccharomyces cerevisiae [Kern 1981]
- 1.65 µmol/min/mg; Bombyx mori [Kawakami 1985]
- 8.7 µmol/min/mg; Escherichia coli [Ostrem 1974]

Function:
- malfunction (Charcot-Marie-Tooth disease, CMT, type 2D, a hereditary axonal neuropathy, is caused by mutations in glycyl-tRNA synthetase); Mus musculus, Homo sapiens [Motley 2010]
- malfunction (GARS gene mutations are involved in autosomal dominant motor distal neuronopathy/axonopathy, CMT2D/dSMA-V, and sporadic juvenile muscular atrophy of the distal upper extremity or Hirayama's disease, phenotype and mechanism, overview); Homo sapiens [Blumen 2010]
- malfunction (enzyme absence leads to plastid developmental disorders. Enzyme mutation causes the albino leaf phenotype); Oryza sativa Japonica Group [Zheng 2019]
- malfunction (enzyme knockdown decreases the global level of neddylation and causes cell cycle abnormality); Homo sapiens [Mo 2016]
- metabolism (the essential enzyme for protein synthesis also plays a critical role in neddylation by specifically binding to NEDD8 and enhancing neddylation. The enzyme preferentially binds and protects Ubc12N8 and E, and regulates cell cycle progression); Homo sapiens [Mo 2016]
- physiological function (glycyl-tRNA synthetase specifically binds to the poliovirus internal ribosome entry site to activate translation initiation); Homo sapiens [Andreev 2012]
- physiological function (the enzyme is involved in early chloroplast development and establishment of the plastidic ribosome system in rice); Oryza sativa Japonica Group [Zheng 2019]

Localisation:
- axon; Mus musculus, Homo sapiens [Motley 2010]
- axon (of peripheral nerves); Homo sapiens [Antonellis 2006]
- chloroplast; Arabidopsis thaliana, Oryza sativa Japonica Group [Uwer 1998, Zheng 2019]
- chloroplast (isozyme GlyRS2); Phaseolus vulgaris, Arabidopsis thaliana [Duchene 2001]
- cytoplasm; Bos taurus, Saccharomyces cerevisiae, Homo sapiens, Thermus thermophilus, Arabidopsis thaliana [Walker 1983, Turner 2000, Wu 2013, Andreev 2012, Chien 2014]
- cytoplasm (gene product of GRS1 has enzymic activity both in cytoplasm and mitochondria); Saccharomyces cerevisiae [Chang 2004]
- cytosol; Mus musculus, Homo sapiens [Seburn 2006, Nangle 2007, Motley 2010]
- cytosol (isozyme GlyRS1, active); Phaseolus vulgaris, Arabidopsis thaliana [Duchene 2001]
- mitochondrion; Bos taurus, Saccharomyces cerevisiae, Homo sapiens, Mus musculus, Arabidopsis thaliana [Walker 1983, Turner 2000, Xie 2006, Motley 2010, Wu 2013, Andreev 2012, Chien 2014]
- mitochondrion (gene contains a mitochondrial targeting sequence); Homo sapiens [Mudge 1998]
- mitochondrion (gene product of GRS1 has enzymic activity both in cytoplasm and mitochondria); Saccharomyces cerevisiae [Chang 2004]
- mitochondrion (isozyme GlyRS2, enzyme is imported from the cytosol, nucleus-encoded); Arabidopsis thaliana [Duchene 2001]
- mitochondrion (isozymes GlyRS1 and GlyRS2, enzymes are imported from the cytosol, nucleus-encoded, isozyme GlyRS1 is inactive in the mitochondria); Phaseolus vulgaris [Duchene 2001]
- mitochondrion (isozymes GlyRS1, enzyme is imported from the cytosol, nucleus-encoded, isozyme GlyRS1 is inactive in the mitochondria); Arabidopsis thaliana [Duchene 2001]

Source tissue:
- brain; Mus musculus, Homo sapiens [Seburn 2006, Nangle 2007]
- Ehrlich ascites carcinoma cell; Mus musculus [Freist 1996]
- embryo; Gallus gallus [Freist 1996]
- embryo (in the early-globular stage); Arabidopsis thaliana [Uwer 1998]
- HEK-293 cell; Homo sapiens [Mo 2016]
- HEL cell; Homo sapiens [Ge 1994]
- HeLa cell; Homo sapiens [Qin 2014, Deng 2016]
- K-562 cell; Homo sapiens [Ge 1994]
- leaf; Oryza sativa Japonica Group [Zheng 2019]
- liver; Bos taurus, Mus musculus, Rattus norvegicus [Walker 1983, Freist 1996]
- nerve (peripheral); Homo sapiens [Antonellis 2006]
- neuroblastoma cell; Homo sapiens [Motley 2010]
- neuron; Mus musculus, Homo sapiens [Seburn 2006, Motley 2010]
- placenta (gene expression); Homo sapiens [Mudge 1998]
- SH-SY5Y cell; Homo sapiens [Antonellis 2006]
- silk gland; Bombyx mori [Kurosawa 1972b]
- silk gland (posterior); Bombyx mori [Kurosawa 1972a, Dignam 1984, Kawakami 1985]
- skeletal muscle; Rattus norvegicus [Freist 1996]
- stem; Oryza sativa Japonica Group [Zheng 2019]
- uterus; Mus musculus [Freist 1996]
- Yoshida AH-130 cell; Rattus norvegicus [Freist 1996]

Post-translational modification:
- cytoplasmic and mitochondrial isoforms have the same polypeptide sequence except for a 23 amino acid mitochondrial leader peptide; Saccharomyces cerevisiae [Chang 2004]

Variants:
- GlyRS mutations cause Charcot-Marie-Tooth peripheral neuropathies, at least 10 different mutant alleles, most catalytic-domain mutations are at the dimer interface, overview, mapping mutations onto human GlyRS crystal structure show them within a band encompassing both sides of the dimer interface, with two CMT-causing mutations being at sites that are complementary partners of a kissing contact across the dimer interface, the CMT phenotype does not correlate with aminoacylation activity, overview; Homo sapiens [Nangle 2007]
- a defective mutant grs1-1 allel confers the temperature-sensitive growth defect by affection with the 3'-end formation; Saccharomyces cerevisiae [Magrath 1999]
- a dominant mutation Nmf249 of gene GARS causes Charcot-Marie-Tooth peripheral neuropathy type 2D, phenotype analysis, the dominant phenotype is not caused by loss of GlyRS aminoacylation function, mutant mice have abnormal neuromuscular junction morphology and impaired transmission, reduced nerve conduction velocities, and a loss of large-diameter peripheral axons, without defects in myelination, overview, construction of a loss-of-function mutant by gene-trap insertion, which shows no dominant phenotype, overview; Mus musculus [Seburn 2006]
- direction of a marker protein into isolated pea chloroplasts by the N-terminal domain of the enzyme, construction of the embryo-defective development mutant edd1 by usage of transposons as insertional mutagens, the reversible mutation leads to arrest of embryo growth and is lethal, generation of transgenic plants; Arabidopsis thaliana [Uwer 1998]
- expression in Escherichia coli as a fusion protein with 13 kDa biotinylated tag with an apparent MW of 90 kDa; Homo sapiens [Williams 1995]
- fusion of carboxyl terminus of the alpha-chain to the amino-terminus of the beta-chain through a short peptide linker. The fusion protein is active to within 2fold to 3fold of the wild-type, unfused chains; Escherichia coli [Toth 1986]
- mutations in the enzyme cause Charcot-Marie-Tooth disease type 2D, CMT2D, and distal spinal muscular atrophy type V, dSMA-V, axonal neuropathies characterized by a phenotype that is more severe in the upper extremities, in most cases, mutant GARS protein mislocalizes in neuronal cells, and four of the five mutations show loss-of-function, GARS-associated granules occur in the neurite projections of cultured neurons and in the peripheral nerve axons of normal human tissue; Homo sapiens [Antonellis 2006]
- temperature-sensitive mutant; Escherichia coli [Roback 1972]
- truncated enzyme forms with deletions of 12, 27, 46, and 55 N-terminal residues reduce the kcat value of the wild-type enzyme by a factor 5-10 in diphosphate exchange and aminoacylation activity, but does not significantly change the Km of the three substrates. Deletions of 108 N-terminal residues or the internal segments 111-164 and 110-309 cause complete loss of activity. Deletions from the C-terminus of 24, 38, 60, 163, and 328 residues result in inactive enzyme forms. Whereas the wild-type enzyme binds both tRNAGly and noncognate tRNAAla, the mutant lacking 55 N-terminal residues shows altered binding of tRNAGly and does not bind tRNAAla; Bombyx mori [Freist 1996, Wu 1995]
- A57V (found in a screen of 33 patients); Homo sapiens [Motley 2010]
- C157R (the activity of the mutant enzyme is 62% of wild type); Homo sapiens [Deng 2016]
- D500N (disease phenotype CMT2D/dSMA-V); Homo sapiens [Motley 2010]
- D500N (naturally occuring mutation in the catalytic domain, the mutation lies in the disordered insertion III and causes Charcot-Marie-Tooth peripheral neuropathies); Homo sapiens [Nangle 2007]
- E71G (disease phenotype CMT2D/dSMA-V); Homo sapiens [Motley 2010]
- E71G (modeled in yeast the mutation causes growth defects and impaired viability); Homo sapiens [Antonellis 2006]
- E71G (naturally occuring mutation in the catalytic domain, the mutation lies in a conserved region and causes Charcot-Marie-Tooth peripheral neuropathies); Homo sapiens [Nangle 2007]
- E71G (the mutant shows increased activity compared to the wild type enzyme); Homo sapiens [Qin 2014]
- E71G (the mutant shows slightly elevated aminoacylation activity over wild type); Homo sapiens [Deng 2016]
- E71G/C157R (the activity of the mutant enzyme is 20% of wild type); Homo sapiens [Deng 2016]
- G240R (disease phenotype CMT2D); Homo sapiens [Motley 2010]
- G240R (naturally occuring mutation in the catalytic domain, the mutation lies in a conserved region and causes Charcot-Marie-Tooth peripheral neuropathies); Homo sapiens [Nangle 2007]
- G240R (the GARS mutation does not impair transcription or translation, modeled in yeast the mutation causes growth defects and impaired viability); Homo sapiens [Antonellis 2006]
- G526R (disease phenotype dSMA-V); Homo sapiens [Motley 2010]
- G526R (modeled in yeast the mutation causes growth defects and impaired viability); Homo sapiens [Antonellis 2006]
- G526R (naturally occuring mutation at the site for synthesis of glycyl-adenylate, G526 is a strictly conserved residue in the middle of motif 3, the mutant is inactive and shows tighter dimer interaction compared to the wild-type enzyme, long-range structural effects of the Charcot-Marie-Tooth disease-causing mutation in the human enzyme, overview); Homo sapiens [Xie 2007]
- G526R (naturally occuring mutation in the catalytic domain, the mutation lies in a conserved region and causes Charcot-Marie-Tooth peripheral neuropathies); Homo sapiens [Nangle 2007]
- G598A (naturally occuring mutation in the anticodon binding domain, the mutation lies in a conserved region and causes Charcot-Marie-Tooth peripheral neuropathies); Homo sapiens [Nangle 2007]
- G598A (severe HMN); Homo sapiens [Motley 2010]
- GarsC201R/+ (mouse model, decreased grip strength, poor skilled motor function, increased total GARS protein at p15, reduction in large diameter axon in sciatic nerve, normal lifespan); Mus musculus [Motley 2010]
- GarsC201R/C201R (mouse model, reduced weight and viability, impaired limb movement, life expectancy 17 days); Mus musculus [Motley 2010]
- GarsC201R/XM256 (mouse model, embryonic lethal); Mus musculus [Motley 2010]
- GarsNmf249/+ (mouse model, sensory and motor deficits, abnormal neuromuscular junction morphology, impaired nerve impule transmission, reduced nerve conduction velocities, loss of large diameter peripheral axons, life expectancy 6-8 weeks); Mus musculus [Motley 2010]
- GarsNmf249/Nmf249 (mouse model, embryonic lethal); Mus musculus [Motley 2010]
- GarsNmf249/XM256 (mouse model, embryonic lethal); Mus musculus [Motley 2010]
- GarsP278KY/+ (mouse model, sensory and motor deficits, abnormal neuromuscular junction morphology, impaired nerve impule transmission, reduced nerve conduction velocities, loss of large diameter peripheral axons, life expectancy 6-8 weeks); Mus musculus [Motley 2010]
- GarsXM256/+ (mouse model, reduced GARS RNA levels, normal neuromuscular junction morphology, normal nerve conduction velocities, normal lifespan); Mus musculus [Motley 2010]
- GarsXM256/XM256 (mouse model, embryonic lethal); Mus musculus [Motley 2010]
- H418R (disease phenotype dSMA-V); Homo sapiens [Motley 2010]
- H418R (modeled in yeast the mutation causes growth defects and impaired viability); Homo sapiens [Antonellis 2006]
- H418R (naturally occuring mutation in the catalytic domain, the mutation lies in a conserved region and causes Charcot-Marie-Tooth peripheral neuropathies); Homo sapiens [Nangle 2007]
- I280F (disease phenotype CMT2); Homo sapiens [Motley 2010]
- I280F (naturally occuring mutation in the catalytic domain, the mutation lies in a conserved region and causes Charcot-Marie-Tooth peripheral neuropathies); Homo sapiens [Nangle 2007]
- L129P (disease phenotype dSMA-V); Homo sapiens [Motley 2010]
- L129P (modeled in yeast the mutation causes growth defects and impaired viability); Homo sapiens [Antonellis 2006]
- L129P (naturally occuring mutation in the catalytic domain, the mutation lies in a conserved region and causes Charcot-Marie-Tooth peripheral neuropathies); Homo sapiens [Nangle 2007]
- P234KY (naturally occuring mutation in the catalytic domain, the mutation lies in a conserved region and causes Charcot-Marie-Tooth peripheral neuropathies); Homo sapiens [Nangle 2007]
- P244L (disease phenotype CMT2D); Homo sapiens [Motley 2010]
- P552F (temperature-sensitive mutant grs1-1 shows altered substrate specificities, the mutant strain can be complemented by expression of the wild-type enzyme); Saccharomyces cerevisiae [Johanson 2003]
- P61L (mutant enzymes with an altered amino acid binding site. Pro61Leu substitution in the alpha chain confers an elevation of the Km value for Gly, 25fold, and for ATP, 45fold, in the aminoacylation reaction, but only a minor pertubation of the Km for tRNA); Escherichia coli [Toth 1990]
- Q640A (the mutation reduces the enzymatic activity by more than 10fold); Homo sapiens [Qin 2014]
- Q675A (the mutation reduces the enzymatic activity by more than 10fold); Homo sapiens [Qin 2014]
- Q675N (the mutation reduces the enzymatic activity by more than 10fold); Homo sapiens [Qin 2014]
- Q82N (the mutant shows slightly increased activity compared to the wild type enzyme); Homo sapiens [Qin 2014]
- R283A (the mutants retain 2% glycylation activity compared to the wild type enzyme); Homo sapiens [Qin 2014]
- R283K (the mutants retain 20% glycylation activity compared to the wild type enzyme); Homo sapiens [Qin 2014]
- R548A (the mutant shows strongly reduced activity compared to the wild type enzyme); Homo sapiens [Qin 2014]
- R596Q (the mutation causes systemic mitochondrial disease); Homo sapiens [McMillan 2014]
- R67A (the mutant shows reduced activity compared to the wild type enzyme); Homo sapiens [Qin 2014]
- S281A (the mutant shows reduced activity compared to the wild type enzyme); Homo sapiens [Qin 2014]
- S581L (disease phenotype lower limb predominant, CMT2); Homo sapiens [Motley 2010]
- S581L (naturally occuring mutation in the anticodon binding domain, the mutation lies in a conserved region and causes Charcot-Marie-Tooth peripheral neuropathies); Homo sapiens [Nangle 2007]
- S581L (the naturally occuring dominant mutation to reduced aminoacylation activity and to motor nerve degeneration); Homo sapiens [Cader 2007]
- S635L (the mutation causes systemic mitochondrial disease); Homo sapiens [McMillan 2014]
- S91A (the mutant shows reduced activity compared to the wild type enzyme); Homo sapiens [Qin 2014]
- T617A (the mutation reduces the enzymatic activity by more than 10fold); Homo sapiens [Qin 2014]
- T631A (the mutant shows reduced activity compared to the wild type enzyme); Homo sapiens [Qin 2014]
- Y604F (the mutant shows strongly reduced activity compared to the wild type enzyme); Homo sapiens [Qin 2014]
- Y604F (the mutation reduces the enzymatic activity by more than 10fold); Homo sapiens [Qin 2014]

Subunits:
- comparison of structures of enzymes of diverse origins; Thermus thermophilus [Mazauric 1998]
- polypeptide is weakly associated with multienzyme complexes consisting of aminoacyl-tRNA synthetases; eukaryota [Freist 1996]
- sequence aligns well with a Bombyx mori sequence and a Saccharomyces cerevisiae sequence, but diverges widely from that of the Escherichia coli enzyme; Homo sapiens [Shiba 1994]
- structural alignment with the GlyRS from Thermus thermophilus; Homo sapiens [Xie 2007]
- x * 117000, SDS-PAGE; Arabidopsis thaliana [Uwer 1998]
- x * 51000, SDS-PAGE; Thermus thermophilus [Mazauric 1998]
- x * 72000, wild-type enzyme, SDS-PAGE; Saccharomyces cerevisiae [Johanson 2003]
- x * 75000, SDS-PAGE; Homo sapiens [Mo 2016]
- x * 76919, wild-type enzyme, calculation from nucleotide sequence; Bombyx mori [Wu 1995]
- x * 87000-90000, SDS-PAGE, gel filtration in 6 M guanidine-HCl; Bombyx mori [Kawakami 1985]
- dimer; Saccharomyces cerevisiae [Freist 1996]
- dimer (2 * 70000-80000 (alpha), SDS-PAGE, enzyme form isolated in presence of high concentrations of protease inhibitors and dithioerythritol. A tetrameric enzyme form is isolated in presence of minimal concentrations of dithioerythritol); Saccharomyces cerevisiae [Kern 1981]
- dimer (2 * 80000, SDS-PAGE); Bombyx mori [Dignam 1984]
- dimer (2 * 90000, SDS-PAGE); Bombyx mori [Kawakami 1985]
- dimer (alpha2); Thermus thermophilus, Bombyx mori [Freist 1996]
- dimer (homodimer, crystal structure); Homo sapiens [Nangle 2007]
- dimer (homodimer, crystal structure, overall structural organization of GlyRS, overview); Homo sapiens [Xie 2007]
- dimer or trimer (2-3 * 27000, about, partially processed isozyme GlyRS1, SDS-PAGE); Arabidopsis thaliana [Duchene 2001]
- heterotetramer; Campylobacter jejuni subsp. jejuni [Tan 2012]
- heterotetramer (2 * 67400 + x * ?, calculated from amino acid sequence); Aquifex aeolicus [Valencia-Sanchez 2016]
- heterotetramer (2 * 69100 + x * ?, SDS-PAGE); Aquifex aeolicus [Valencia-Sanchez 2016]
- homodimer; Mus musculus, Homo sapiens [Motley 2010, Qin 2014]
- tetramer; Saccharomyces cerevisiae [Freist 1996]
- tetramer (2 * 30000 (alpha) + 2 * 81000 (beta), enzyme form E1, SDS-PAGE, 2 * 30000, SDS-PAGE, enzyme form E2, E2 is a component of E1, SDS-PAGE); Brevibacillus brevis [Surguchov 1975]
- tetramer (2 * 33000 (alpha) + 2 * 80000 (beta), SDS-PAGE); Escherichia coli [Ostrem 1974]
- tetramer (2 * 67600 (alpha) + 2 * 57500 (beta), enzyme form isolated in presence of minimal concentrations of dithioerythritol. A dimeric enzyme form is isolated in presence of high concentrations of protease inhibitors and dithioerythritol, SDS-PAGE); Saccharomyces cerevisiae [Kern 1981]
- tetramer (4 * 30000, about, partially processed isozyme GlyRS2, SDS-PAGE); Arabidopsis thaliana [Duchene 2001]
- tetramer (alpha2,beta2); Brevibacillus brevis, Escherichia coli [Freist 1996]
- tetramer (x * 40000 + x * 78000, alpha-alpha interactions contibute to the stability of the native enzyme while beta-beta interactions do not, SDS-PAGE); Escherichia coli [McDonald 1980]
- x * 77530, calculation from nucleotide sequence; Homo sapiens [Ge 1994]

References:
[Walker 1983] Walker, E.J.; Treacy, G.B.; Jeffrey, P.D. Molecular weights of mitochondrial and cytoplasmic aminoacyl-tRNA synthetases of beef liver and their complexes (1983), Biochemistry, 22, 1934-1941.
[Freist 1996] Freist, W.; Logan, D.T.; Gauss, D.H. Glycyl-tRNA synthetase (1996), Biol. Chem. Hoppe-Seyler, 377, 343-356.
[Williams 1995] Williams, J.; Osvath, S.; Khong, T.F.; Pearse.M.; Power, D. Cloning, sequencing and bacterial expression of human glycine tRNA synthetase (1995), Nucleic Acids Res., 23, 1307-1310.
[Toth 1990] Toth, M.J.; Schimmel, P. A mutation in the small subunit of glycyl-tRNA synthetase affects amino acid activation and subunit association parameters (1990), J. Biol. Chem., 265, 1005-1009.
[Ge 1994] Ge, Q.; Trieu, E.P.; Targoff, I.N. Primary structure and functional expression in human glycyl-tRNA synthetase, an autoantigen in myositis (1994), J. Biol. Chem., 269, 28790-28797.
[Shiba 1994] Shiba, K.; Schimmel, P.; Motegi, H.; Noda, T. Human glycyl-tRNA synthetase. Wide divergence of primary structure from bacterial counterpart and species-specific aminoacylation (1994), J. Biol. Chem., 269, 30049-30055.
[Nameki 1997] Nameki, N.; Tamura, K.; Asahara, H.; Hasegawa, T. Recognition of tRNAGly by three widely diverged glycyl-tRNA synthetases (1997), J. Mol. Biol., 268, 640-647.
[Wu 1995] Wu, H.; Nada, S.; Dignam, D. Analysis of truncated forms of Bombyx mori glycyl-tRNA synthetase: Function of an N-terminal structure in RNA binding (1995), Biochemistry, 34, 16327-16336.
[Niyomporn 1968] Niyomporn, B.; Dahl, J.L.; Strominger, J.L. Biosynthesis of the peptidoglycan of bacterial cell walls. IX. Purification and properties of glycyl transfer ribonucleic acid synthetase from Staphylococcus aureus (1968), J. Biol. Chem., 243, 773-778.
[Kurosawa 1972a] Kurosawa, S.; Komano, T.; Onodera, K. Glycine activating enzyme in the posterior silkgland of silkworm (1972), Agric. Biol. Chem., 36, 779-784.
[Kurosawa 1972b] Kurosawa, S.; Onodera, K. Correlation between two glycine tRNAs and corresponding glycyl tRNA synthetase (1972), Agric. Biol. Chem., 36, 1051-1053.
[Roback 1972] Roback, E.R.; Friesen, J.D.; Fiil, N.P. A temperature-sensitive glycyl-transfer ribonucleic acid synthetase mutant of Escherichia coli (1972), Can. J. Microbiol., 19, 421-426.
[Ostrem 1974] Ostrem, D.L.; Berg, P. Glycyl transfer ribonucleic acid synthetase from Escherichia coli. Purification, properties, and substrate binding (1974), Biochemistry, 13, 1338-1348.
[Surguchov 1975] Surguchov, A.P.; Surguchova, I.G. Two enzymatically active forms of glycyl-tRNA synthetase from Bacillus brevis (1975), Eur. J. Biochem., 54, 175-184.
[Francis 1976] Francis, T.A.; Nagel, G.M. Glycyl-tRNA synthetase: evidence for two enzyme forms and sigmoidal saturation kinetics (1976), Biochem. Biophys. Res. Commun., 70, 862-868.
[McDonald 1980] McDonald, T.; Breite, L.; Pangburn, K.L.W.; Hom, S.; Manser, J.; Nagel, G.M. Overproduction, purification, and subunit structure of Escherichia coli glycyl transfer ribonucleic acid synthetase (1980), Biochemistry, 19, 1402-1409.
[Kern 1981] Kern, D.; Giege, R.; Ebel, J.P. Glycyl-tRNA synthetase from baker's yeast. Interconversion between active and inactive forms of the enzyme (1981), Biochemistry, 20, 122-131.
[Dignam 1984] Dignam, S.S.; Dignam, J.D. Glycyl- and alanyl-tRNA synthetases from Bombyx mori. Purification and properties (1984), J. Biol. Chem., 259, 4043-4048.
[Kawakami 1985] Kawakami, M; Nishio, K. Subunit structure and tRNA-binding properties of Bombyx mori glycyl-tRNA synthetase (1985), J. Biochem., 98, 177-186.
[Toth 1986] Toth, M.J.; Schimmel, P. Internal structural features of E. coli glycyl-tRNA synthetase examined by subunit polypeptide chain fusion (1986), J. Biol. Chem., 261, 6643-6646.
[Dignam 2003] Dignam, J.D.; Nada, S.; Chaires, J.B. Thermodynamic characterization of the binding of nucleotides to glycyl-tRNA synthetase (2003), Biochemistry, 42, 5333-5340.
[Mazauric 1998] Mazauric, M.H.; Keith, G.; Logan, D.; Kreutzer, R.; Giege, R.; Kern, D. Glycyl-tRNA synthetase from Thermus thermophilus--wide structural divergence with other prokaryotic glycyl-tRNA synthetases and functional inter-relation with prokaryotic and eukaryotic glycylation systems (1998), Eur. J. Biochem., 251, 744-757.
[Mudge 1998] Mudge, S.J.; Williams, J.H.; Eyre, H.J.; Sutherland, G.R.; Cowan, P.J.; Power, D.A. Complex organisation of the 5'-end of the human glycine tRNA synthetase gene (1998), Gene, 209, 45-50.
[Magrath 1999] Magrath, C.; Hyman, L.E. A mutation in GRS1, a glycyl-tRNA synthetase, affects 3'-end formation in Saccharomyces cerevisiae (1999), Genetics, 152, 129-141.
[Turner 2000] Turner, R.J.; Lovato, M.; Schimmel, P. One of two genes encoding glycyl-tRNA synthetase in Saccharomyces cerevisiae provides mitochondrial and cytoplasmic functions (2000), J. Biol. Chem., 275, 27681-27688.
[Duchene 2001] Duchene, A.M.; Peeters, N.; Dietrich, A.; Cosset, A.; Small, I.D.; Wintz, H. Overlapping destinations for two dual targeted glycyl-tRNA synthetases in Arabidopsis thaliana and Phaseolus vulgaris (2001), J. Biol. Chem., 276, 15275-15283.
[Johanson 2003] Johanson, K.; Hoang, T.; Sheth, M.; Hyman, L.E. GRS1, a yeast tRNA synthetase with a role in mRNA 3' end formation (2003), J. Biol. Chem., 278, 35923-35930.
[Uwer 1998] Uwer, U.; Willmitzer, L.; Altmann, T. Inactivation of a glycyl-tRNA synthetase leads to an arrest in plant embryo development (1998), Plant Cell, 10, 1277-1294.
[Chang 2004] Chang, K.J.; Wang, C.C. Translation initiation from a naturally occurring non-AUG codon in Saccharomyces cerevisiae (2004), J. Biol. Chem., 279, 13778-13785.
[Xie 2006] Xie, W.; Schimmel, P.; Yang, X.L. Crystallization and preliminary X-ray analysis of a native human tRNA synthetase whose allelic variants are associated with Charcot-Marie-Tooth disease (2006), Acta Crystallogr. Sect. F, 62, 1243-1246.
[Cader 2007] Cader, M.Z.; Ren, J.; James, P.A.; Bird, L.E.; Talbot, K.; Stammers, D.K. Crystal structure of human wildtype and S581L-mutant glycyl-tRNA synthetase, an enzyme underlying distal spinal muscular atrophy (2007), FEBS Lett., 581, 2959-2964.
[Antonellis 2006] Antonellis, A.; Lee-Lin, S.Q.; Wasterlain, A.; Leo, P.; Quezado, M.; Goldfarb, L.G.; Myung, K.; Burgess, S.; Fischbeck, K.H.; Green, E.D. Functional analyses of glycyl-tRNA synthetase mutations suggest a key role for tRNA-charging enzymes in peripheral axons (2006), J. Neurosci., 26, 10397-10406.
[Seburn 2006] Seburn, K.L.; Nangle, L.A.; Cox, G.A.; Schimmel, P.; Burgess, R.W. An active dominant mutation of glycyl-tRNA synthetase causes neuropathy in a Charcot-Marie-Tooth 2D mouse model (2006), Neuron, 51, 715-726.
[Nangle 2007] Nangle, L.A.; Zhang, W.; Xie, W.; Yang, X.L.; Schimmel, P. Charcot-Marie-Tooth disease-associated mutant tRNA synthetases linked to altered dimer interface and neurite distribution defect (2007), Proc. Natl. Acad. Sci. USA, 104, 11239-11244.
[Xie 2007] Xie, W.; Nangle, L.A.; Zhang, W.; Schimmel, P.; Yang, X.L. Long-range structural effects of a Charcot-Marie-Tooth disease-causing mutation in human glycyl-tRNA synthetase (2007), Proc. Natl. Acad. Sci. USA, 104, 9976-9981.
[Motley 2010] Motley, W.W.; Talbot, K.; Fischbeck, K.H. GARS axonopathy: not every neurons cup of tRNA (2010), Trends Neurosci., 33, 59-66.
[Blumen 2010] Blumen, S.; Drory, V.; Sadeh, M.; El-Ad, B.; Soimu, U.; Groozman, G.; Bouchard, J.; Goldfarb, L. Mutational analysis of glycyl-tRNA synthetase (GARS) gene in Hirayama disease (2010), Amyotroph. Lateral Scler., 11, 237-239.
[Tan 2012] Tan, K.; Zhou, M.; Zhang, R.; Anderson, W.F.; Joachimiak, A. The crystal structures of the alpha-subunit of the alpha2beta2 tetrameric glycyl-tRNA synthetase (2012), J. Struct. Funct. Genomics, 13, 233-239.
[Wu 2013] Wu, Y.H.; Chang, C.P.; Chien, C.I.; Tseng, Y.K.; Wang, C.C. An insertion peptide in yeast glycyl-tRNA synthetase facilitates both productive docking and catalysis of cognate tRNAs (2013), Mol. Cell. Biol., 33, 3515-3523.
[Andreev 2012] Andreev, D.E.; Hirnet, J.; Terenin, I.M.; Dmitriev, S.E.; Niepmann, M.; Shatsky, I.N. Glycyl-tRNA synthetase specifically binds to the poliovirus IRES to activate translation initiation (2012), Nucleic Acids Res., 40, 5602-5614.
[McMillan 2014] McMillan, H.J.; Schwartzentruber, J.; Smith, A.; Lee, S.; Chakraborty, P.; Bulman, D.E.; Beaulieu, C.L.; Majewski, J.; Boycott, K.M.; Geraghty, M.T. Compound heterozygous mutations in glycyl-tRNA synthetase are a proposed cause of systemic mitochondrial disease (2014), BMC Med. Genet., 15, 36 .
[Qin 2014] Qin, X.; Hao, Z.; Tian, Q.; Zhang, Z.; Zhou, C.; Xie, W. Cocrystal structures of glycyl-tRNA synthetase in complex with tRNA suggest multiple conformational states in glycylation (2014), J. Biol. Chem., 289, 20359-20369 .
[Valencia-Sanchez 2016] Valencia-Sanchez, M.I.; Rodriguez-Hernandez, A.; Ferreira, R.; Santamaria-Suarez, H.A.; Arciniega, M.; Dock-Bregeon, A.C.; Moras, D.; Beinsteiner, B.; Mertens, H.; Svergun, D.; Brieba, L.G.; Grotli, M.; Torres-Larios, A. Structural insights into the polyphyletic origins of glycyl tRNA synthetases (2016), J. Biol. Chem., 291, 14430-14446 .
[Deng 2016] Deng, X.; Qin, X.; Chen, L.; Jia, Q.; Zhang, Y.; Zhang, Z.; Lei, D.; Ren, G.; Zhou, Z.; Wang, Z.; Li, Q.; Xie, W. Large conformational changes of insertion 3 in human glycyl-tRNA synthetase (hGlyRS) during catalysis (2016), J. Biol. Chem., 291, 5740-5752 .
[Mo 2016] Mo, Z.; Zhang, Q.; Liu, Z.; Lauer, J.; Shi, Y.; Sun, L.; Griffin, P.R.; Yang, X.L. Neddylation requires glycyl-tRNA synthetase to protect activated E2 (2016), Nat. Struct. Mol. Biol., 23, 730-737 .
[Chien 2014] Chien, C.I.; Chen, Y.W.; Wu, Y.H.; Chang, C.Y.; Wang, T.L.; Wang, C.C. Functional substitution of a eukaryotic glycyl-tRNA synthetase with an evolutionarily unrelated bacterial cognate enzyme (2014), PLoS ONE, 9, e94659 .
[Zheng 2019] Zheng, H.; Wang, Z.; Tian, Y.; Liu, L.; Lv, F.; Kong, W.; Bai, W.; Wang, P.; Wang, C.; Yu, X.; Liu, X.; Jiang, L.; Zhao, Z.; Wan, J. Rice albino 1, encoding a glycyl-tRNA synthetase, is involved in chloroplast development and establishment of the plastidic ribosome system in rice (2019), Plant Physiol. Biochem., 139, 495-503.